SBML model, repository Gen-Hotel/caf-hybrid-model: CAF-model (part 4 of 4)

Created by CaSQ 1.1.4

- ITGB5_ubiquitinated: level 1 if sa587 = 1 and csa46 = 1; otherwise 0
   inputs: ITGB5 (activates), PLAU/PLAUR/GP130_complex (activates)
- ITGB1: level 1 if sa613 = 1; otherwise 0
   inputs: ITGB1_rna (activates)
- ITGB1_rna: level 1 if sa424 = 0; otherwise 0
   inputs: PLAU (inhibits)
- ITGA11: level 1 if sa621 = 1; otherwise 0
   inputs: ITGA11_rna (activates)
- ITGA11_rna: level 1 if sa586 = 1 or csa12 = 1 or csa11 = 1; otherwise 0
   inputs: SP1 (activates), SMAD3/SMAD4_complex (activates), SMAD2/SMAD4_complex (activates)
- MMP13_rna: level 1 if csa69 = 1; otherwise 0
   inputs: ITGA11/ITGB1_complex_Cytosol_active (activates)
- MMP13: level 1 if sa626 = 1; otherwise 0
   inputs: MMP13_rna (activates)
- ROCK: level 1 if csa72 = 1; otherwise 0
   inputs: RHOA_complex (activates)
- LTBP: level 1 if (csa65 = 1 or csa66 = 1 or csa77 = 1) and csa78 = 1; otherwise 0
   inputs: Large_Latent_Complex_complex_extracellular (activates), ITGAV/ITGB3_complex_Cytosol_active (activates), ITGAV/ITGB5_complex_Cytosol_active (activates), ITGAV/ITGB6_complex_Cytosol_active (activates)
- LAP: level 1 if (csa65 = 1 or csa66 = 1 or csa77 = 1) and csa78 = 1; otherwise 0
   inputs: Large_Latent_Complex_complex_extracellular (activates), ITGAV/ITGB3_complex_Cytosol_active (activates), ITGAV/ITGB5_complex_Cytosol_active (activates), ITGAV/ITGB6_complex_Cytosol_active (activates)
- TGFB3_Cytosol: level 1 if sa254 = 1; otherwise 0
   inputs: TGFB3_rna (activates)
- IGF2_rna: level 1 if csa69 = 1; otherwise 0
   inputs: ITGA11/ITGB1_complex_Cytosol_active (activates)
- LOX_rna: level 1 if csa12 = 1; otherwise 0
   inputs: SMAD3/SMAD4_complex (activates)
- MYLK_phosphorylated: level 1 if sa1395 = 1; otherwise 0
   inputs: CALML3 (activates)
- Actomyosin_contractility_phenotype: level 1 if csa81 = 1 or sa759 = 1 or sa1208 = 1 or sa1397 = 1 or sa1421 = 1; otherwise 0
   inputs: MYOSIN_II_complex_Cytosol_active (activates), Actin cytoskeletal_Cytosol (sa759) (activates), LIF_Secreted compartment (activates), TNNC2 (activates), YAP1 (activates)
- MRCK: level 1 if csa82 = 1; otherwise 0
   inputs: CDC42_complex (activates)
- LIF_rna: level 1 if sa10 = 1 or sa390 = 1 or sa534 = 1; otherwise 0
   inputs: TGFB3_extracellular (activates), TNF (activates), IL1A (activates)
   PMID 22595692
   Map modules: MODULE:CAF MODULE:INFLAMMATORY_SIGNALING_PATHWAYS References: CASCADE:LIF PMID:22595692 The structure of receptors of IL6 like cytokines
- STAT3: level 1 if sa464 = 1 and sa752 = 1; otherwise 0
   inputs: STAT3_phosphorylated (activates), PTPN6 (activates)
- IL11_rna: level 1 if sa10 = 1 and sa534 = 1 and sa1421 = 1; otherwise 0
   inputs: TGFB3_extracellular (activates), IL1A (activates), YAP1 (activates)
- JAK2_phosphorylated: level 1 if sa599 = 1 or csa37 = 1 or csa44 = 1; otherwise 0
   inputs: SRC_phosphorylated (activates), IL6/IL6R_complex (activates), IFNGR_complex (activates)
- VEGFA_Cytosol: level 1 if sa731 = 1; otherwise 0
   inputs: VEGFA_rna (activates)
- VEGFA_rna: level 1 if sa464 = 1 or sa694 = 1; otherwise 0
   inputs: STAT3_phosphorylated (activates), OSM (activates)
- SPP1_rna: level 1 if csa14 = 1; otherwise 0
   inputs: PDGF/PDGFRA_complex (activates)
- PDGFRA_rna: level 1 if sa712 = 1 or sa10 = 1; otherwise 0
   inputs: LIF_extracellular (activates), TGFB3_extracellular (activates)
- PDGF_Cytosol: level 1 if sa950 = 1; otherwise 0
   inputs: PDGF_rna (activates)
- FGF7: level 1 if sa748 = 1; otherwise 0
   inputs: FGF7_rna (activates)
- FGF7_rna: level 1 if csa14 = 1; otherwise 0
   inputs: PDGF/PDGFRA_complex (activates)
- FGF2_rna: level 1 if csa14 = 1 or csa12 = 1 or sa529 = 1 or sa463 = 1 or sa462 = 1; otherwise 0
   inputs: PDGF/PDGFRA_complex (activates), SMAD3/SMAD4_complex (activates), ERK1/2_phosphorylated (activates), p38_phosphorylated (activates), JNK_phosphorylated (activates)
- STAT1_phosphorylated: level 1 if sa1274 = 1 or sa725 = 1; otherwise 0
   inputs: JAK1_phosphorylated (activates), JAK2_phosphorylated (activates)
- Actin cytoskeletal_Cytosol (sa758): level 1 if sa759 = 1 and sa885 = 1 or sa113 = 1 or sa2 = 1; otherwise 0
   inputs: Actin cytoskeletal_Cytosol (sa759) (activates), CFL1 (activates), ACTG2 (activates), ACTA1 (activates)
- Actin cytoskeletal_Cytosol (sa759): level 1 if (sa472 = 1 or sa635 = 1 or csa91 = 1 or csa100 = 1 or sa1157 = 1) and sa758 = 1; otherwise 0
   inputs: Actin cytoskeletal_Cytosol (sa758) (activates), CCDC88A_phosphorylated (activates), ROCK (activates), RAC1_2_complex (activates), Arp2/3_complex (activates), CDC42EP3 (activates)
- PTEN: level 1 if sa938 = 0; otherwise 0
   inputs: Hypoxia_phenotype (inhibits)
- ETS2: level 1 if sa770 = 1; otherwise 0
   inputs: ETS2_rna (activates)
- ETS2_phosphorylated: level 1 if (sa437 = 1 or sa462 = 1) and sa768 = 1 and sa767 = 0; otherwise 0
   inputs: ETS2 (activates), AKT1S1_phosphorylated (activates), JNK_phosphorylated (activates), PTEN (inhibits)
- MMP9_rna: level 1 if sa771 = 1; otherwise 0
   inputs: ETS2_phosphorylated (activates)
- MMP9: level 1 if sa773 = 1 and sa776 = 0; otherwise 0
   inputs: MMP9_rna (activates), MIR320A_antisense_rna (inhibits)
- MIR320A_antisense_rna: level 1 if sa767 = 1; otherwise 0
   inputs: PTEN (activates)
- EMILIN1: level 1 if sa776 = 0; otherwise 0
   inputs: MIR320A_antisense_rna (inhibits)
- JNK_phosphorylated: level 1 if csa41 = 1 or csa43 = 1 or sa534 = 1; otherwise 0
   inputs: TNF/TNFR1_complex (activates), TNF/TNFR2_complex (activates), IL1A (activates)
   PMID 16713974, PMID 11438547, PMID 24378531
   References: PMID:16713974 TLR2 activates (induces phosphorylation of) ERKs, JNKs, and p38 rapidly and transiently in control macrophages. This activation is inhibited by IFNG signaling. PMID:11438547, PMID:24378531 Both TNFR1 and TNFR2 signaling pathways induce JNK activation and downstrean c-jun phosphorylation.
- EGFR_rna: level 1 if sa128 = 0; otherwise 0
   inputs: PTGS2 (inhibits)
- AREG_rna: level 1 if sa128 = 0; otherwise 0
   inputs: PTGS2 (inhibits)
- AREG_Cytosol: level 1 if sa797 = 1; otherwise 0
   inputs: AREG_rna (activates)
- CTGF_rna: level 1 if csa12 = 1 or sa93 = 1; otherwise 0
   inputs: SMAD3/SMAD4_complex (activates), ROS_production_phenotype (activates)
- P4HTM: level 1 if sa808 = 1; otherwise 0
   inputs: P4HTM_rna (activates)
- P4HTM_rna: level 1 if sa10 = 1; otherwise 0
   inputs: TGFB3_extracellular (activates)
- IGF1_rna: level 1 if sa10 = 1; otherwise 0
   inputs: TGFB3_extracellular (activates)
- HGF_rna: level 1 if sa14 = 1 or sa820 = 1 or sa821 = 1 or sa15 = 1 or sa1277 = 1; otherwise 0
   inputs: PDGF_extracellular (activates), FGF1 (activates), FGF4 (activates), FGF2_extracellular (activates), IL1B_extracellular (activates)
- MEK1/2_phosphorylated: level 1 if sa859 = 1; otherwise 0
   inputs: RAF (activates)
- SHC1_phosphorylated: level 1 if csa16 = 1 or sa863 = 1 or csa123 = 1 or csa122 = 1 or csa124 = 1 or csa125 = 1; otherwise 0
   inputs: EGFR_complex (activates), IGF1R_phosphorylated (activates), FGFR/FGF1_complex (activates), FGFR/FGF2_complex (activates), FGFR/FGF3_complex (activates), FGFR/FGF4_complex (activates)
- FRS2_phosphorylated: level 1 if csa123 = 1 or csa122 = 1 or csa125 = 1; otherwise 0
   inputs: FGFR/FGF1_complex (activates), FGFR/FGF2_complex (activates), FGFR/FGF4_complex (activates)
- PTPN11_phosphorylated: level 1 if sa843 = 1; otherwise 0
   inputs: FRS2_phosphorylated (activates)
- GAB1_phosphorylated: level 1 if sa847 = 1; otherwise 0
   inputs: GRB2 (activates)
- GRB2: level 1 if sa839 = 1 or sa844 = 1 or csa16 = 1 or sa861 = 1; otherwise 0
   inputs: SHC1_phosphorylated (activates), PTPN11_phosphorylated (activates), EGFR_complex (activates), IRS2_phosphorylated (activates)
- SOS: level 1 if sa847 = 1; otherwise 0
   inputs: GRB2 (activates)
- RAF: level 1 if csa98 = 1; otherwise 0
   inputs: RAS_complex (activates)
- IRS2_phosphorylated: level 1 if sa863 = 1; otherwise 0
   inputs: IGF1R_phosphorylated (activates)
- IGF1R_phosphorylated: level 1 if (sa801 = 1 or sa812 = 1) and sa816 = 0 and sa817 = 0; otherwise 0
   inputs: IGF2_extracellular (activates), IGF1_extracellular (activates), IGFBP3 (inhibits), IGFBP4 (inhibits)
- WAS_phosphorylated: level 1 if csa82 = 1; otherwise 0
   inputs: CDC42_complex (activates)
- LIMK1_phosphorylated: level 1 if sa635 = 1; otherwise 0
   inputs: ROCK (activates)
- CFL1_phosphorylated: level 1 if sa885 = 1 and sa883 = 1; otherwise 0
   inputs: CFL1 (activates), LIMK1_phosphorylated (activates)
- WAVE: level 1 if csa91 = 1; otherwise 0
   inputs: RAC1_2_complex (activates)
- MIR31_antisense_rna: level 1 if sa469 = 0; otherwise 0
   inputs: CAV3 (inhibits)
- SATB2: level 1 if sa889 = 0; otherwise 0
   inputs: MIR31_antisense_rna (inhibits)
- IGF2R: level 1 if sa913 = 0; otherwise 0
   inputs: MIR211_antisense_rna (inhibits)
- Negative_regulators_of_CAFs_phenotype: level 1 if sa896 = 1 or sa897 = 1 or sa898 = 1 or sa767 = 1 or sa268 = 1 or sa888 = 1 or sa1026 = 1 or sa469 = 1 or sa732 = 1 or sa1047 = 1 or sa92 = 1 or sa1096 = 1 or sa1095 = 1; otherwise 0
   inputs: MIR141_antisense_rna (activates), MIR200B_antisense_rna (activates), MIR101_antisense_rna (activates), PTEN (activates), SMAD7 (activates), MIR214_antisense_rna (activates), IQGAP1  (activates), CAV3 (activates), MIR205_antisense_rna (activates), SQSTM1 (activates), SIRT3 (activates), ICDHxm (activates), TFAM (activates)
- GLI1_rna: level 1 if sa927 = 1 or csa12 = 1; otherwise 0
   inputs: SMOX (activates), SMAD3/SMAD4_complex (activates)
- PTCH2_rna: level 1 if sa47 = 1 or sa930 = 1; otherwise 0
   inputs: GLI1 (activates), GLI2 (activates)
- PTCH_Cytosol (sa926): level 1 if (sa45 = 1 or sa46 = 1) and csa105 = 1; otherwise 0
   inputs: SMO/PTCH_complex (activates), SHH (activates), IHH (activates)
- SMOX: level 1 if (sa45 = 1 or sa46 = 1) and csa105 = 1; otherwise 0
   inputs: SMO/PTCH_complex (activates), SHH (activates), IHH (activates)
- GLI2: level 1 if sa934 = 1; otherwise 0
   inputs: GLI2_rna (activates)
- GLI3: level 1 if sa936 = 1; otherwise 0
   inputs: GLI3_rna (activates)
- GLI2_rna: level 1 if sa927 = 1 or csa12 = 1; otherwise 0
   inputs: SMOX (activates), SMAD3/SMAD4_complex (activates)
- GLI3_rna: level 1 if sa927 = 0; otherwise 0
   inputs: SMOX (inhibits)
- ARHGAP35_phosphorylated: level 1 if sa599 = 1; otherwise 0
   inputs: SRC_phosphorylated (activates)
- Hypoxia_phenotype: level 1 if sa94 = 1; otherwise 0
   inputs: HIF1A (activates)
- CAV3_rna: level 1 if sa94 = 0 and sa10 = 0; otherwise 0
   inputs: HIF1A (inhibits), TGFB3_extracellular (inhibits)
- proPLAU_Cytosol: level 1 if sa944 = 1; otherwise 0
   inputs: PLAU_rna (activates)
- PLAU_rna: level 1 if sa13 = 1 or sa15 = 1; otherwise 0
   inputs: EGF_extracellular (activates), FGF2_extracellular (activates)
- SERPINF1: level 1 if sa947 = 1; otherwise 0
   inputs: SERPINF1_rna (activates)
- SERPINF1_rna: level 1 if sa463 = 0 and sa462 = 0; otherwise 0
   inputs: p38_phosphorylated (inhibits), JNK_phosphorylated (inhibits)
- PDGF_rna: level 1 if sa10 = 1; otherwise 0
   inputs: TGFB3_extracellular (activates)
- CCL8: level 1 if sa177 = 1 and sa888 = 0; otherwise 0
   inputs: CCL8_rna (activates), MIR214_antisense_rna (inhibits)
- TSLP: level 1 if sa555 = 1; otherwise 0
   inputs: TSLP_rna (activates)
- JUND: level 1 if sa462 = 0; otherwise 0
   inputs: JNK_phosphorylated (inhibits)
- PLCG1_phosphorylated: level 1 if csa110 = 1 or csa14 = 1 or csa123 = 1 or csa122 = 1 or csa124 = 1 or csa125 = 1 or csa16 = 1; otherwise 0
   inputs: GAST/CCKBR_complex (activates), PDGF/PDGFRA_complex (activates), FGFR/FGF1_complex (activates), FGFR/FGF2_complex (activates), FGFR/FGF3_complex (activates), FGFR/FGF4_complex (activates), EGFR_complex (activates)
   PMID 9535722, PMID 7890616
   References: PMID:9535722 IL13 induces phosporylation of IRS2 and PLCG1 which is probably a PLC responsible for downstream IL13 dependent Ca2+ mobilization signaling and assosiation of IRS2 and PLCG1 PMID:7890616 PCL (probably PCLG1) induces t hydrolysis of phosphoinositides and activates InsP3-induced intracellular Ca2+ release downstream of IL13.
- DAG_simple_molecule: level 1 if sa1017 = 1 and sa1015 = 1; otherwise 0
   inputs: PI4,5-P2_simple_molecule (activates), PLCG1_phosphorylated (activates)
- IQGAP1 : level 1 if sa1402 = 0; otherwise 0
   inputs: NRF (inhibits)
- EGF_rna: level 1 if csa13 = 1; otherwise 0
   inputs: TGFB/TGFBR1-2_complex (activates)
- STC1: level 1 if sa1036 = 1; otherwise 0
   inputs: STC1_rna (activates)
- STC1_rna: level 1 if csa14 = 1; otherwise 0
   inputs: PDGF/PDGFRA_complex (activates)
- POSTN_Cytosol: level 1 if sa1040 = 1; otherwise 0
   inputs: POSTN_rna (activates)
- POSTN_rna: level 1 if csa12 = 1 or csa11 = 1 or sa694 = 1; otherwise 0
   inputs: SMAD3/SMAD4_complex (activates), SMAD2/SMAD4_complex (activates), OSM (activates)
- HSF1: level 1 if sa1002 = 1 or sa10 = 1; otherwise 0
   inputs: CXCL12_extracellular (activates), TGFB3_extracellular (activates)
- SQSTM1: level 1 if sa1407 = 1; otherwise 0
   inputs: SQSTM1_rna (activates)
- MYC: level 1 if sa1154 = 1; otherwise 0
   inputs: MYC_rna (activates)
- SOD2: level 1 if sa92 = 1; otherwise 0
   inputs: SIRT3 (activates)
- NOX4: level 1 if sa1087 = 1; otherwise 0
   inputs: NOX4_rna (activates)
- NOX4_rna: level 1 if csa11 = 1; otherwise 0
   inputs: SMAD2/SMAD4_complex (activates)
- PYK: level 1 if sa1235 = 1; otherwise 0
   inputs: PYK_rna (activates)
- TFAM: level 1 if sa1405 = 1; otherwise 0
   inputs: TFAM_rna (activates)
- ICDHxm: level 1 if sa1108 = 0; otherwise 0
   inputs: MIR424_antisense_rna (inhibits)
- EGLN1: level 1 if sa1232 = 1; otherwise 0
   inputs: M_akg_m_simple_molecule_Cytosol (activates)
- GLCt1r_rna: level 1 if sa94 = 1 or sa1047 = 1; otherwise 0
   inputs: HIF1A (activates), SQSTM1 (activates)
- HEX1: level 1 if sa1103 = 1; otherwise 0
   inputs: HEX1_rna (activates)
- HEX1_rna: level 1 if sa94 = 1; otherwise 0
   inputs: HIF1A (activates)
- NDUFA4L2 : level 1 if sa1107 = 1; otherwise 0
   inputs: NDUFA4L2 _rna (activates)
- NDUFA4L2 _rna: level 1 if sa94 = 1; otherwise 0
   inputs: HIF1A (activates)
- MIR424_antisense_rna: level 1 if sa10 = 1; otherwise 0
   inputs: TGFB3_extracellular (activates)
- M_glu_L_m_simple_molecule: level 1 if (sa1047 = 1 or sa1151 = 1) and sa1129 = 1 or sa1199 = 1 and sa1111 = 1; otherwise 0
   inputs: M_gln_L_m_simple_molecule (activates), SQSTM1 (activates), GLUNm (activates), M_akg_m_simple_molecule_mitochondria (activates), r0081 (activates)
- r0081: level 1 if sa1113 = 1; otherwise 0
   inputs: GPT2_rna (activates)
- GPT2_rna: level 1 if sa10 = 1 or sa14 = 1; otherwise 0
   inputs: TGFB3_extracellular (activates), PDGF_extracellular (activates)
- HMGCOASim: level 1 if sa92 = 1; otherwise 0
   inputs: SIRT3 (activates)
- M_gln_L_m_simple_molecule: level 1 if sa1110 = 1 and sa1373 = 1; otherwise 0
   inputs: M_glu_L_m_simple_molecule (activates), GLNS (activates)
- M_gln_L_c_simple_molecule: level 1 if sa1129 = 1; otherwise 0
   inputs: M_gln_L_m_simple_molecule (activates)
- VEGFA_Secreted compartment: level 1 if sa729 = 1; otherwise 0
   inputs: VEGFA_Cytosol (activates)
- GLUNm: level 1 if sa1152 = 1; otherwise 0
   inputs: GLS_rna (activates)
- GLS_rna: level 1 if sa1048 = 1; otherwise 0
   inputs: MYC (activates)
- MYC_rna: level 1 if csa117 = 1; otherwise 0
   inputs: mTORC1_complex (activates)
- CDC42EP3: level 1 if csa82 = 1; otherwise 0
   inputs: CDC42_complex (activates)
- SEPTINE4: level 1 if sa1157 = 1; otherwise 0
   inputs: CDC42EP3 (activates)
- CXCL12_Secreted compartment: level 1 if sa491 = 1; otherwise 0
   inputs: CXCL12_rna (activates)
- M_g6p_c_simple_molecule: level 1 if sa100 = 1 and sa1102 = 1; otherwise 0
   inputs: M_glc_D_c_simple_molecule (activates), HEX1 (activates)
- M_f6p_c_simple_molecule: level 1 if sa1171 = 1 and sa1248 = 1; otherwise 0
   inputs: M_g6p_c_simple_molecule (activates), PGI (activates)
- M_fdp_c_simple_molecule: level 1 if sa1172 = 1 and sa1288 = 1; otherwise 0
   inputs: M_f6p_c_simple_molecule (activates), PFK (activates)
- M_dhap_c_simple_molecule: level 1 if sa1173 = 1 and sa1250 = 1 or sa1180 = 1 and sa1251 = 1; otherwise 0
   inputs: M_fdp_c_simple_molecule (activates), FBA (activates), M_g3p_c_simple_molecule (activates), TPI (activates)
- M_g3p_c_simple_molecule: level 1 if sa1173 = 1 and sa1250 = 1 or sa1179 = 1 and sa1251 = 1; otherwise 0
   inputs: M_fdp_c_simple_molecule (activates), FBA (activates), M_dhap_c_simple_molecule (activates), TPI (activates)
- M_3pg_c_simple_molecule: level 1 if sa1181 = 1 and sa1255 = 1; otherwise 0
   inputs: M_13dpg_c_simple_molecule (activates), PGK (activates)
- M_2pg_c_simple_molecule: level 1 if sa1182 = 1 and sa1256 = 1; otherwise 0
   inputs: M_3pg_c_simple_molecule (activates), PGM (activates)
- M_pyr_c_simple_molecule: level 1 if sa1185 = 1 and sa1089 = 1; otherwise 0
   inputs: M_pep_c_simple_molecule (activates), PYK (activates)
- M_pep_c_simple_molecule: level 1 if sa1183 = 1 and sa1257 = 1; otherwise 0
   inputs: M_2pg_c_simple_molecule (activates), ENO (activates)
- M_13dpg_c_simple_molecule: level 1 if sa1180 = 1 and sa1254 = 1; otherwise 0
   inputs: M_g3p_c_simple_molecule (activates), GAPD (activates)
- M_pyr_m_simple_molecule: level 1 if sa1184 = 1; otherwise 0
   inputs: M_pyr_c_simple_molecule (activates)
- M_cit_m_simple_molecule: level 1 if sa1238 = 1 and sa1205 = 1; otherwise 0
   inputs: M_oaa_m_simple_molecule (activates), M_accoa_m_simple_molecule (activates)
- M_icit_m_simple_molecule: level 1 if sa1197 = 1; otherwise 0
   inputs: M_cit_m_simple_molecule (activates)
- M_akg_m_simple_molecule_mitochondria: level 1 if sa1198 = 1 and sa1096 = 1; otherwise 0
   inputs: M_icit_m_simple_molecule (activates), ICDHxm (activates)
- M_succoa_m_simple_molecule: level 1 if sa1199 = 1; otherwise 0
   inputs: M_akg_m_simple_molecule_mitochondria (activates)
- M_succ_m_simple_molecule: level 1 if sa1200 = 1; otherwise 0
   inputs: M_succoa_m_simple_molecule (activates)
- M_fum_m_simple_molecule: level 1 if sa1201 = 1 and sa1416 = 1; otherwise 0
   inputs: M_succ_m_simple_molecule (activates), CIII_MitoCore (activates)
- M_mal_L_m_simple_molecule: level 1 if sa1202 = 1; otherwise 0
   inputs: M_fum_m_simple_molecule (activates)
- M_accoa_m_simple_molecule: level 1 if sa1196 = 1 and sa1374 = 1 and sa938 = 0; otherwise 0
   inputs: M_pyr_m_simple_molecule (activates), PDHm (activates), Hypoxia_phenotype (inhibits)
- LIF_Secreted compartment: level 1 if sa708 = 1; otherwise 0
   inputs: LIF_rna (activates)
- IL6_Secreted compartment: level 1 if sa63 = 1; otherwise 0
   inputs: IL6_Cytosol (activates)
- SERPINE1: level 1 if sa52 = 1; otherwise 0
   inputs: SERPINE1_rna (activates)
- FGF2_Secreted compartment: level 1 if sa750 = 1; otherwise 0
   inputs: FGF2_rna (activates)
- AREG_Secreted compartment: level 1 if sa798 = 1 and sa128 = 1; otherwise 0
   inputs: AREG_Cytosol (activates), PTGS2 (activates)
- IGF2_Secreted compartment: level 1 if sa664 = 1; otherwise 0
   inputs: IGF2_rna (activates)
- IGF1_Secreted compartment: level 1 if sa815 = 1; otherwise 0
   inputs: IGF1_rna (activates)
- HGF_Secreted compartment: level 1 if sa819 = 1; otherwise 0
   inputs: HGF_rna (activates)
- Collagens_Secreted compartment: level 1 if sa67 = 1; otherwise 0
   inputs: Collagens_Cytosol (activates)
- FN_Secreted compartment: level 1 if sa33 = 1; otherwise 0
   inputs: FN_Cytosol (activates)
- CI_MitoCore: level 1 if sa469 = 1 and sa1105 = 0; otherwise 0
   inputs: NDUFA4L2  (inhibits), CAV3 (activates)
- M_akg_m_simple_molecule_Cytosol: level 1 if sa1199 = 1; otherwise 0
   inputs: M_akg_m_simple_molecule_mitochondria (activates)
- PYK_rna: level 1 if sa94 = 1; otherwise 0
   inputs: HIF1A (activates)
- LDH_L_rna: level 1 if sa1089 = 1 or sa94 = 1; otherwise 0
   inputs: PYK (activates), HIF1A (activates)
   PMID 35013150
- M_oaa_m_simple_molecule: level 1 if sa1203 = 1; otherwise 0
   inputs: M_mal_L_m_simple_molecule (activates)
- PGI: level 1 if sa1301 = 1; otherwise 0
   inputs: PGI_rna (activates)
- FBA: level 1 if sa1302 = 1; otherwise 0
   inputs: FBA_rna (activates)
- TPI: level 1 if sa1303 = 1; otherwise 0
   inputs: TPI_rna (activates)
- GAPD: level 1 if sa1305 = 1; otherwise 0
   inputs: GAPD_rna (activates)
- PGK: level 1 if sa1304 = 1; otherwise 0
   inputs: PGK_rna (activates)
- PGM: level 1 if sa1307 = 1; otherwise 0
   inputs: PGM_rna (activates)
- ENO: level 1 if sa1308 = 1; otherwise 0
   inputs: ENO_rna (activates)
- M_hmgcoa_m_simple_molecule: level 1 if sa1205 = 1 and sa1123 = 1; otherwise 0
   inputs: M_accoa_m_simple_molecule (activates), HMGCOASim (activates)
- M_acac_m_simple_molecule: level 1 if sa1267 = 1; otherwise 0
   inputs: M_hmgcoa_m_simple_molecule (activates)
- M_bhb_m_simple_molecule: level 1 if sa1269 = 1; otherwise 0
   inputs: M_acac_m_simple_molecule (activates)
- JAK1_phosphorylated: level 1 if csa46 = 1 or csa87 = 1 or csa37 = 1 or csa44 = 1; otherwise 0
   inputs: PLAU/PLAUR/GP130_complex (activates), LIF/LIFR/GP130_complex (activates), IL6/IL6R_complex (activates), IFNGR_complex (activates)
- IL1B_Secreted compartment: level 1 if sa536 = 1; otherwise 0
   inputs: IL1B_rna (activates)
- IL11: level 1 if sa723 = 1; otherwise 0
   inputs: IL11_rna (activates)
- CCL2: level 1 if sa169 = 1; otherwise 0
   inputs: CCL2_rna (activates)
- PFK: level 1 if sa1290 = 1; otherwise 0
   inputs: PFK_rna (activates)
- PFK_rna: level 1 if sa938 = 1; otherwise 0
   inputs: Hypoxia_phenotype (activates)
- PGI_rna: level 1 if sa938 = 1; otherwise 0
   inputs: Hypoxia_phenotype (activates)
- FBA_rna: level 1 if sa938 = 1; otherwise 0
   inputs: Hypoxia_phenotype (activates)
- TPI_rna: level 1 if sa938 = 1; otherwise 0
   inputs: Hypoxia_phenotype (activates)
- PGK_rna: level 1 if sa938 = 1; otherwise 0
   inputs: Hypoxia_phenotype (activates)
- GAPD_rna: level 1 if sa938 = 1; otherwise 0
   inputs: Hypoxia_phenotype (activates)
- PGM_rna: level 1 if sa938 = 1; otherwise 0
   inputs: Hypoxia_phenotype (activates)
- ENO_rna: level 1 if sa938 = 1; otherwise 0
   inputs: Hypoxia_phenotype (activates)
- PTCH_Cytosol (sa1318): level 1 if sa925 = 1; otherwise 0
   inputs: PTCH2_rna (activates)
- SMURF2_rna: level 1 if sa268 = 1; otherwise 0
   inputs: SMAD7 (activates)
- SMURF1_rna: level 1 if sa268 = 1; otherwise 0
   inputs: SMAD7 (activates)
- PDHm: level 1 if sa1410 = 0; otherwise 0
   inputs: PDK1 (inhibits)
- CIV_MitoCore: level 1 if sa469 = 1; otherwise 0
   inputs: CAV3 (activates)
- Ca2+_active_simple_molecule: level 1 if (csa138 = 1 or csa137 = 1) and sa1393 = 1; otherwise 0
   inputs: Ca2+_simple_molecule (activates), PLCG1/IP3R_complex (activates), RYR2/TRDN/ASPH/HRC/CASQ2_complex (activates)
- CALML3: level 1 if sa1389 = 1; otherwise 0
   inputs: Ca2+_active_simple_molecule (activates)
- TNNC2: level 1 if sa1389 = 1; otherwise 0
   inputs: Ca2+_active_simple_molecule (activates)
- SIRT3_rna: level 1 if sa1402 = 0; otherwise 0
   inputs: NRF (inhibits)
- NRF: level 1 if sa1395 = 0; otherwise 0
   inputs: CALML3 (inhibits)
- TFAM_rna: level 1 if sa1402 = 0; otherwise 0
   inputs: NRF (inhibits)
- SQSTM1_rna: level 1 if sa1402 = 0; otherwise 0
   inputs: NRF (inhibits)
- PDK1: level 1 if sa1414 = 1; otherwise 0
   inputs: PDK1_rna (activates)
- PDK1_rna: level 1 if sa94 = 1; otherwise 0
   inputs: HIF1A (activates)
- CIII_MitoCore: level 1 if sa92 = 1; otherwise 0
   inputs: SIRT3 (activates)
- PHD: level 1 if sa93 = 1; otherwise 0
   inputs: ROS_production_phenotype (activates)
- YAP1: level 1 if sa732 = 0; otherwise 0
   inputs: MIR205_antisense_rna (inhibits)